beta-Keto-L-tyrosyl-[pcp] (cpd13434) in ModelSEED biochemistry

formula C9H8NO3RS, charge 0, mass 211.0; SMILES *SC(=O)[C@@H](N)C(=O)c1ccc(O)cc1

KEGG C12463

Formed in:
- beta-Hydroxy-L-tyrosyl-[pcp] <=> 3 H+ + beta-Keto-L-tyrosyl-[pcp] (rxn07156)
Consumed in:
- S-Adenosyl-L-methionine + beta-Keto-L-tyrosyl-[pcp] <=> S-Adenosyl-homocysteine + H+ + 3-Methyl-beta-keto-L-tyrosyl-[pcp] (rxn07157)
- beta-Keto-L-tyrosyl-[pcp] <=> 2-Hydroxy-beta-keto-L-tyrosyl-[pcp] (rxn07163)